RHEA:21948: formamidase

Enzyme classification: EC 3.5.1.49, formamidase
Equation: formamide + H2O = formate + NH4(+)
Participants:
- formamide: CHEBI:16397; formula CH3NO, charge 0; SMILES NC=O
- H2O [water]: CHEBI:15377; formula H2O, charge 0; SMILES O
- formate: CHEBI:15740; formula CHO2, charge -1; SMILES O=C[O-]
- NH4(+) [ammonium]: CHEBI:28938; formula H4N, charge 1; SMILES [NH4+]
Reaction SMILES (left to right): [H]C(N)=O.[H]O[H]>>[H]C(=O)[O-].[H][N+]([H])([H])[H]
Status: approved, chemically balanced.
Gene Ontology function: GO:0004328 formamidase activity
Cross-references: MetaCyc FORMAMIDASE-RXN; KEGG R00524
Comment: Published in: "The aliphatic amidases of Pseudomonas aeruginosa." Clarke, P.H. Adv. Microb. Physiol. 4 (1970) 179–222. "Utilization of aliphatic amides and formation of two different amidases by Alcaligenes eutrophus." Friedich, C.G. and Mitrenga, G. J. Gen. Microbiol. 125 (1981) 367–374.
Specific form of: a monocarboxylic acid amide + H2O = a monocarboxylate + NH4(+) (RHEA:12020)

Enzymes curated in Swiss-Prot (29 proteins, 29 organisms):
- Helicobacter pylori (strain ATCC 700392 / 26695) (Campylobacter pylori): amiF, Formamidase (O25836; experimental; PMID:11359566)
- Bacillus anthracis: amiF, Formamidase (P59700; by sequence model)
- Bacillus anthracis (strain A0248): amiF, Formamidase (C3P6U6; by sequence model)
- Bacillus anthracis (strain CDC 684 / NRRL 3495): amiF, Formamidase (C3LI05; by sequence model)
- Bacillus cereus (strain 03BB102): amiF, Formamidase (C1EPV3; by sequence model)
- Bacillus cereus (strain AH820): amiF, Formamidase (B7JK27; by sequence model)
- Bacillus cereus (strain ATCC 14579 / DSM 31 / CCUG 7414 / JCM 2152 / NBRC 15305 / NCIMB 9373 / NCTC 2599 / NRRL B-3711): amiF, Formamidase (P59701; by sequence model)
- Bacillus cereus (strain B4264): amiF, Formamidase (B7H6S5; by sequence model)
- Bacillus cereus (strain G9842): amiF, Formamidase (B7IVH6; by sequence model)
- Bacillus cereus (strain Q1): amiF, Formamidase (B9IW18; by sequence model)
- Bacillus cereus (strain ZK / E33L): amiF, Formamidase (Q635Y7; by sequence model)
- Bacillus thuringiensis (strain Al Hakam): amiF, Formamidase (A0RHV8; by sequence model)
- Bacillus thuringiensis subsp. konkukian (strain 97-27): amiF, Formamidase (Q6HEM5; by sequence model)
- Bradyrhizobium diazoefficiens (strain JCM 10833 / BCRC 13528 / IAM 13628 / NBRC 14792 / USDA 110): amiF, Formamidase (Q89H51; by sequence model)
- Bradyrhizobium sp. (strain ORS 278): amiF, Formamidase (A4Z3G9; by sequence model)
- Gillisella ampelina (strain ATCC BAA-846 / DSM 112012 / S4) (Agrobacterium vitis): amiF, Formamidase (B9K1J4; by sequence model)
- Helicobacter acinonychis (strain Sheeba): amiF, Formamidase (Q17WY3; by sequence model)
- Helicobacter pylori (strain DSM 105292 / G27): amiF, Formamidase (B5Z8N3; by sequence model)
- Helicobacter pylori (strain HPAG1): amiF, Formamidase (Q1CS25; by sequence model)
- Helicobacter pylori (strain J99 / ATCC 700824) (Campylobacter pylori J99): amiF, Formamidase (Q9ZJY8; by sequence model)
- Helicobacter pylori (strain P12): amiF, Formamidase (B6JN78; by sequence model)
- Helicobacter pylori (strain Shi470): amiF, Formamidase (B2UV01; by sequence model)
- Methylophilus methylotrophus (Bacterium W3A1): fmdA, Formamidase (Q50228)
- Nitratidesulfovibrio vulgaris (strain ATCC 29579 / DSM 644 / CCUG 34227 / NCIMB 8303 / VKM B-1760 / Hildenborough) (Desulfovibrio vulgaris): amiF, Formamidase (Q72CW9; by sequence model)
- Nitratidesulfovibrio vulgaris (strain DP4) (Desulfovibrio vulgaris): amiF, Formamidase (A1VEP0; by sequence model)
- Photorhabdus laumondii subsp. laumondii (strain DSM 15139 / CIP 105565 / TT01) (Photorhabdus luminescens subsp. laumondii): amiF, Formamidase (Q7N278; by sequence model)
- Pseudomonas syringae pv. syringae (strain B728a): amiF, Formamidase (Q4ZXA2; by sequence model)
- Pseudomonas syringae pv. tomato (strain ATCC BAA-871 / DC3000): amiF, Formamidase (Q887D9; by sequence model)
- Schizosaccharomyces pombe (strain 972 / ATCC 24843) (Fission yeast): SPAC869.04, Putative formamidase C869.04 (Q9URY7)

Literature: PMID:11359566
